MPHOSPH9 (M-phase phosphoprotein 9)
Signalling relations curated in SPIKE. Organism: Homo sapiens.

Interacts with: YWHAG (Y2H) [PMID 20936779]; YWHAZ (Y2H) [PMID 20936779]